St3gal3 (MGI:MGI:1316659)
Organism: Mus musculus
Type: Gene Ontology causal activity model

Annotated activities:
- St3gal3 has beta-galactoside (CMP) alpha-2,3-sialyltransferase activity [direct assay: PMID 9184827]
- St3gal3 acts causally upstream of or within glycoprotein biosynthetic process [direct assay: PMID 9184827]